# Elafibranor (USAN)
KEGG drug D11208
Also called: Iqirvo (TN)

Properties
- Formula: C22H24O4S
- Exact mass: 384.1395
- Mol weight: 384.49

Efficacy
- Antihyperlipidemic, Peroxisome proliferator-activated receptor (PPAR) alpha agonist

Diseases
- Primary biliary cholangitis

Targets
- NR1C1 (PPARA)

Pathways of the targets
- PPAR signaling pathway (hsa03320)
- Adipocytokine signaling pathway (hsa04920)
- Non-alcoholic fatty liver disease (hsa04932)

Interactions
- CYP induction: CYP3A4

Class
- Metabolizing enzyme inducer
- DG02853  CYP3A/CYP3A4 inducer
- DG01635  CYP3A4 inducer

Classification
- Anatomical Therapeutic Chemical (ATC) classification > A ALIMENTARY TRACT AND METABOLISM > A05 BILE AND LIVER THERAPY > A05A BILE THERAPY > A05AX Other drugs for bile therapy > A05AX06 Elafibranor
- Drug groups > Metabolizing enzyme inducer > DG02853  CYP3A/CYP3A4 inducer > DG01635  CYP3A4 inducer
- Target-based classification of drugs > Nuclear receptors > Thyroid hormone like receptors > Peroxisome proliferator-activated receptor (PPAR) > NR1C1 (PPARA)
- New drug approvals in the USA [br08319.html] > New molecular entities and new therapeutic biological products
- New drug approvals in the USA, Europe and Japan [br08328.html] > Approval dates by FDA, EMA and PMDA
- Drug metabolizing enzymes and transporters [br08309.html] > Drug metabolizing enzymes

Comment
- Treatment of non-alcoholic steato-hepatitis, reducing cardiometabolic risk factors in patients with diabetes and pre-diabetes
- ATC code: A05AX06
- Product: D11208<US>

Cross-references
- CAS: 824932-88-9
- PubChem: 384585186
- PDB-CCD: MUO[PDBj]
